L-histidine biosynthesis in Rhodococcus erythropolis (strain PR4 / NBRC 100887)

Class: Amino-acid biosynthesis

Sub-pathway: L-histidine from 5-phospho-alpha-D-ribose 1-diphosphate
Step 1 of 9: ATP phosphoribosyltransferase, gene hisG (RER_31840), UniProt C0ZZV7, EC 2.4.2.17
  1-(5-phospho-beta-D-ribosyl)-ATP + diphosphate = 5-phospho-alpha-D-ribose 1-diphosphate + ATP [RHEA:18473]
  Cofactors: Mg(2+)
  Regulation: Feedback inhibited by histidine.
  Location: Cytoplasm
  Function: Catalyzes the condensation of ATP and 5-phosphoribose 1-diphosphate to form N'-(5'-phosphoribosyl)-ATP (PR-ATP). Has a crucial role in the pathway because the rate of histidine biosynthesis seems to be controlled primarily by regulation of HisG enzymatic activity.
  Evidence for the pathway: by sequence model
Step 2 of 9: Phosphoribosyl-ATP pyrophosphatase, gene hisE (RER_31850), UniProt C0ZZV8, EC 3.6.1.31
  1-(5-phospho-beta-D-ribosyl)-ATP + H2O = 1-(5-phospho-beta-D-ribosyl)-5'-AMP + diphosphate + H(+) [RHEA:22828]
  Location: Cytoplasm
  Evidence for the pathway: by sequence model
Step 3 of 9: Phosphoribosyl-AMP cyclohydrolase, gene hisI (RER_34390), UniProt C1A0L2, EC 3.5.4.19
  1-(5-phospho-beta-D-ribosyl)-5'-AMP + H2O = 1-(5-phospho-beta-D-ribosyl)-5-[(5-phospho-beta-D-ribosylamino)methylideneamino]imidazole-4-carboxamide [RHEA:20049]
  Cofactors: Mg(2+), Zn(2+)
  Location: Cytoplasm
  Evidence for the pathway: by sequence model
Step 4 of 9: 1-(5-phosphoribosyl)-5-[(5-phosphoribosylamino)methylideneamino] imidazole-4-carboxamide isomerase, gene hisA (RER_34450), UniProt C1A0L8, EC 5.3.1.16
  1-(5-phospho-beta-D-ribosyl)-5-[(5-phospho-beta-D-ribosylamino)methylideneamino]imidazole-4-carboxamide = 5-[(5-phospho-1-deoxy-D-ribulos-1-ylimino)methylamino]-1-(5-phospho-beta-D-ribosyl)imidazole-4-carboxamide [RHEA:15469]
  Location: Cytoplasm
  Evidence for the pathway: by sequence model
Step 5 of 9: Imidazole glycerol phosphate synthase subunit HisF, gene hisF (RER_34430), UniProt C1A0L6, EC 4.3.2.10
  5-[(5-phospho-1-deoxy-D-ribulos-1-ylimino)methylamino]-1-(5-phospho-beta-D-ribosyl)imidazole-4-carboxamide + L-glutamine = D-erythro-1-(imidazol-4-yl)glycerol 3-phosphate + 5-amino-1-(5-phospho-beta-D-ribosyl)imidazole-4-carboxamide + L-glutamate + H(+) [RHEA:24793]
  Location: Cytoplasm
  Function: IGPS catalyzes the conversion of PRFAR and glutamine to IGP, AICAR and glutamate. The HisF subunit catalyzes the cyclization activity that produces IGP and AICAR from PRFAR using the ammonia provided by the HisH subunit.
  Evidence for the pathway: by sequence model
Step 6 of 9: Imidazoleglycerol-phosphate dehydratase, gene hisB (RER_34500), UniProt C1A0M3, EC 4.2.1.19
  D-erythro-1-(imidazol-4-yl)glycerol 3-phosphate = 3-(imidazol-4-yl)-2-oxopropyl phosphate + H2O [RHEA:11040]
  Location: Cytoplasm
  Evidence for the pathway: by sequence model
